A compound

## Properties
- Formula: C26H45NO5S
- Exact mass: 483.3018
- Mol weight: 483.71

## Reactions
- 3'-Phosphoadenylyl sulfate + this compound <=> Adenosine 3',5'-bisphosphate + Taurolithocholate sulfate (R03987, EC 2.8.2.14)

## Classification
- Lipids > ST  Sterol lipids > ST04 Bile acids and derivatives > ST0402 C26 bile acids, alcohols, and derivatives
- Lipids > ST  Sterol lipids > ST05 Steroid conjugates > ST0504 Taurine conjugates

This compound is Taurolithocholate.
KEGG compound C02592
Also called: Taurolithocholic acid

## Cross-references
- CAS: 516-90-5
- PubChem: 5584
- LIPIDMAPS: LMST05040003
- NIKKAJI: J337.752K
